# GDP-4-keto-6-L-deoxygalactose
KEGG compound C14830

[Properties]
Formula: C16H23N5O15P2
Exact mass: 587.0666
Mol weight: 587.33

[Reactions]
GDP-4-dehydro-6-deoxy-D-mannose <=> GDP-4-keto-6-L-deoxygalactose (R07059, EC 1.1.1.271)
GDP-4-keto-6-L-deoxygalactose + NADPH + H+ <=> GDP-L-fucose + NADP+ (R07060, EC 1.1.1.271)

[Cross-references]
PubChem: 17395828
NIKKAJI: J2.789.493C
